MNXR96532: CDIPTr 16 0 20 4

Reaction: CMP + Pail hs 16 0 20 4 = myo-inositol + Cdpdag hs 16 0 20 4
Not balanced or not checked.
Compounds:
- CMP (MNXM1103302; chebi:60377), C9H12N3O8P, charge -2, SMILES NC1=NC(=O)N([C@@H]2O[C@H](COP(=O)([O-])[O-])[C@@H](O)[C@H]2O)C=C1
- Pail hs 16 0 20 4 (MNXM147536; biggM:pail_hs_16_0_20_4)
- myo-inositol (MNXM1105941; chebi:17268), C6H12O6, charge 0, SMILES O[C@H]1[C@H](O)[C@@H](O)[C@H](O)[C@@H](O)[C@H]1O
- Cdpdag hs 16 0 20 4 (MNXM148144; biggM:cdpdag_hs_16_0_20_4)

The same reaction in each source database:
- BiGG CDIPTr_16_0_20_4 (CDIPTr 16 0 20 4): CMP C9H12N3O8P + H+ + Pail hs 16 0 20 4[c] = Myo-Inositol + Cdpdag hs 16 0 20 4[c]
